Phosphoribosylformylglycinamidine synthase subunit PurL (gene PURL, UniProt A7I157, HMDBP13473); also called FGAM synthase, Formylglycinamide ribonucleotide amidotransferase subunit II, Glutamine amidotransferase PurL, Phosphoribosylformylglycinamidine synthase subunit II, FGAR amidotransferase II, FGAR-AT II

Organism: Campylobacter hominis ATCC BAA-381
EC: 6.3.5.3
Specific function: Part of the phosphoribosylformylglycinamidine synthase complex involved in the purines biosynthetic pathway. Catalyzes the ATP-dependent conversion of formylglycinamide ribonucleotide (FGAR) and glutamine to yield formylglycinamidine ribonucleotide (FGAM) and glutamate. The FGAM synthase complex is composed of three subunits. PurQ produces an ammonia molecule by converting glutamine to glutamate. PurL transfers the ammonia molecule to FGAR to form FGAM in an ATP-dependent manner. PurS interacts with PurQ and PurL and is thought to assist in the transfer of the ammonia molecule from PurQ to PurL.
Domains: AIRS (PF00586), AIRS_C (PF02769), FGAR-AT_linker (PF18072)

Pathways:
Biosynthesis of secondary metabolites (map01110); IMP biosynthesis via de novo pathway; Purine metabolism (map00230)

Associated metabolites:
Acetamidine

Gene Ontology:
Biological process: 'de novo' IMP biosynthetic process
Cellular component: cytoplasm
Molecular function: magnesium ion binding; ATP binding; phosphoribosylformylglycinamidine synthase activity